One subsystem of Chang2010_Reduced_Kidney_FBA (BioModels MODEL1011080004), a genome-scale metabolic model of Homo sapiens: 1 reaction.

1. Glutathione:cystineoxidoreductase, EC 1.8.4.4
   L-Cystine + 2 Reduced glutathione <=> 2 L-Cysteine + Oxidized glutathione  (cytoplasm)

Subsystem: Cysteine Metabolism